A KEGG ortholog group

[Pathways]
  Virion - Lassa virus and SFTS virus (map03273)
  Vascular smooth muscle contraction (map04270)
  IgSF CAM signaling (map04517)
  Tight junction (map04530)
  Regulation of actin cytoskeleton (map04810)
  Motor proteins (map04814)
  Cytoskeleton in muscle cells (map04820)
  Pathogenic Escherichia coli infection (map05130)

[Diseases]
  MYH9-related disease (H00233)
  Epstein syndrome (H00578)
  Deafness, autosomal dominant (H00604)
  Familial thoracic aortic aneurysm and dissection (H00801)
  Macrothrombocytopenia (H01740)
  Megacystis microcolon intestinal hypoperistalsis syndrome (H01869)
  May-Hegglin anomaly (H02051)
  Sebastian syndrome (H02052)
  Fechtner syndrome (H02053)
  Visceral myopathy (H02553)
  Peripheral neuropathy, myopathy, hoarseness, and hearing loss (H02817)

[Functional classification]
  KEGG Orthology (KO) > Brite Hierarchies > Protein families: signaling and cellular processes > Cytoskeleton proteins
  KEGG Orthology (KO) > Brite Hierarchies > Protein families: signaling and cellular processes > Exosome
  Cytoskeleton proteins > Eukaryotic cytoskeleton proteins > Actin filaments / Microfilaments > Actin-binding proteins > Myosins
  Exosome > Exosomal proteins > Exosomal proteins of bladder cancer cells

This ortholog is myosin heavy chain 9/10/11/14.
KEGG ortholog K10352
Symbol: MYH9s

[Genes in model organisms]
  Homo sapiens (human): MYH15, MYH1, MYH2, MYH3, MYH4, MYH6, MYH7, MYH8, MYH9, MYH10, MYH11, MYH7B, MYH14, MYH13
  Mus musculus (house mouse): Myh11, Myh9, Myh14, Myh10
  Drosophila melanogaster (fruit fly): zip
  Caenorhabditis elegans (nematode): nmy-2, nmy-1
  Saccharomyces cerevisiae (budding yeast): MYO1
  Rattus norvegicus (rat): Myh11, Myh9, Myh14, Myh10
  Danio rerio (zebrafish): myh9a, myh11a, myh10, myh9b
  Schizosaccharomyces pombe (fission yeast): myo2, myp2

[Cross-references]
  COG: COG5022

[References]
  Toothaker LE et al. Cellular myosin heavy chain in human leukocytes: isolation of 5' cDNA clones, characterization of the protein, chromosomal localization, and upregulation during myeloid differentiation. Blood 78:1826-33 (1991) PMID:1912569
  Phillips CL et al. Cloning of the cDNA encoding human nonmuscle myosin heavy chain-B and analysis of human tissues with isoform-specific antibodies. J Muscle Res Cell Motil 16:379-89 (1995) PMID:7499478
